MNXR160414: Transport of 1-Docosapentenoylglycerophosphocholine (Delta 7, 10, 13, 16, 19), Sn1-Lpc (22:5)-W3

Reaction: H(+) [side 1] + ADP [side 1] + 1-Docosapentenoylglycerophosphocholine (Delta 7, 10, 13, 16, 19), Sn1-Lpc (22:5)-W3 [side 2] + phosphate [side 1] = ATP [side 1] + 1-Docosapentenoylglycerophosphocholine (Delta 7, 10, 13, 16, 19), Sn1-Lpc (22:5)-W3 [side 1] + H2O [side 1]
Mass and charge balanced. Transport between compartments.
Compounds:
- H(+) (MNXM1; mnx:PROTON), H, charge 1, SMILES [H+]
- ADP (MNXM40333; chebi:456216), C10H12N5O10P2, charge -3, SMILES NC1=NC=NC2=C1N=CN2[C@@H]1O[C@H](COP(=O)([O-])OP(=O)([O-])[O-])[C@@H](O)[C@H]1O
- 1-Docosapentenoylglycerophosphocholine (Delta 7, 10, 13, 16, 19), Sn1-Lpc (22:5)-W3 (MNXM744817; biggM:pcholn225_hs), C30H53NO7P, charge 1, SMILES CC/C=C/C/C=C/C/C=C/C/C=C/C/C=C/CCCCCC(=O)OC[C@@H](O)COP(=O)(O)OCC[N+](C)(C)C
- phosphate (MNXM9; chebi:43474), HO4P, charge -2, SMILES [H]OP(=O)([O-])[O-]
- ATP (MNXM3; chebi:30616), C10H12N5O13P3, charge -4, SMILES NC1=NC=NC2=C1N=CN2[C@@H]1O[C@H](COP(=O)([O-])OP(=O)([O-])OP(=O)([O-])[O-])[C@@H](O)[C@H]1O
- H2O (WATER; mnx:WATER), H2O, charge 0, SMILES [H]O[H]

The same reaction in each source database:
- BiGG PCHOLN225_HSABCt (Transport of 1-Docosapentenoylglycerophosphocholine (Delta 7, 10, 13, 16, 19), Sn1-Lpc (22:5)-W3): ADP C10H12N5O10P2 [cytosol] + H+ [cytosol] + Phosphate [cytosol] + 1-Docosapentenoylglycerophosphocholine (Delta 7, 10, 13, 16, 19), Sn1-Lpc (22:5)-W3 [extracellular] = ATP C10H12N5O13P3 [cytosol] + H2O H2O [cytosol] + 1-Docosapentenoylglycerophosphocholine (Delta 7, 10, 13, 16, 19), Sn1-Lpc (22:5)-W3 [cytosol]
